Curated lipid reactions of one Mus musculus enzyme (SwissLipids):

1. sphinganine 1-phosphate => hexadecanal + phosphoethanolamine (RHEA:18594)

This is Sgpl1 (Sphingosine-1-phosphate lyase 1, Q8R0X7), Mus musculus.